MIBiG BGC0002371: pseudovibriamide A3, pseudovibriamide A4, pseudovibriamide B2, pseudovibriamide A5 and 6 more

Organism: Pseudovibrio brasiliensis (NCBI taxon 1898042)
Biosynthetic class: NRPS, Type I
Locus: CP074128.1, positions 160086-203291. Evidence linking the locus to the compound: Knock-out studies
Annotation: completeness unknown, quality questionable, entry retired (Duplicate of BGC0002123).

Compounds
- pseudovibriamide A3: SMILES C/C=C(\NC(=O)N[C@@H](CC1=CC=C(O)C=C1)C(=O)O)C(=O)NCC(=O)N[C@@H](CCCN=C(N)N)C(=O)N1CCC[C@H]1C1=NC(C(=O)N[C@@H](CCC(N)=O)C(=O)O)=CS1; database ids npatlas:NPA033261
- pseudovibriamide A4: SMILES C/C=C(/C(=O)NCC(=O)N[C@@H](CCCN=C(N)N)C(=O)N1CCC[C@H]1C1=NC(C(=O)N[C@@H](CCC(N)=O)C(=O)O)=CS1)N1C(=O)N[C@@H](CC2=CC=C(O)C=C2)C1=O; database ids npatlas:NPA033262
- pseudovibriamide B2: SMILES C/C=C(\NC(=O)N[C@@H](CC1=CC=C(O)C=C1)C(=O)O)C(=O)N[C@@H](C)C(=O)N[C@@H](CCCN=C(N)N)C(=O)N1CCC[C@H]1C1=NC(C(=O)N[C@@H](CCC(N)=O)C(=O)OC(CC(=O)O)C2C(OC(=O)CC)CCN2C(=O)[C@@H](N)C(C)CC)=CS1; database ids npatlas:NPA033266
- pseudovibriamide A5: SMILES C/C=C(\NC(=O)N[C@@H](CC1=CC=C(O)C=C1)C(=O)OC)C(=O)N[C@@H](C)C(=O)N[C@@H](CCCN=C(N)N)C(=O)N1CCC[C@H]1C1=NC(C(=O)N[C@@H](CCC(N)=O)C(=O)O)=CS1; database ids npatlas:NPA033263
- pseudovibriamide A1: SMILES C/C=C(\NC(=O)N[C@@H](CC1=CC=C(O)C=C1)C(=O)O)C(=O)N[C@@H](C)C(=O)N[C@@H](CCCN=C(N)N)C(=O)N1CCC[C@H]1C1=NC(C(=O)N[C@@H](CCC(N)=O)C(=O)O)=CS1; database ids npatlas:NPA033259
- pseudovibriamide A2: SMILES C/C=C(/C(=O)N[C@@H](C)C(=O)N[C@@H](CCCN=C(N)N)C(=O)N1CCC[C@H]1C1=NC(C(=O)N[C@@H](CCC(N)=O)C(=O)O)=CS1)N1C(=O)N[C@@H](CC2=CC=C(O)C=C2)C1=O; database ids npatlas:NPA033260
- pseudovibriamide A6: SMILES C/C=C(\NC(=O)N[C@@H](CC1=CC=C(O)C=C1)C(=O)O)C(=O)N[C@@H](C)C(=O)N[C@@H](CCCN=C(N)N)C(=O)N1CCC[C@H]1C1=NC(C(=O)N[C@@H](CCC(N)=O)C(=O)OC)=CS1; database ids npatlas:NPA033264
- pseudovibriamide B3: SMILES C/C=C(\NC(=O)N[C@@H](CC1=CC=C(O)C=C1)C(=O)O)C(=O)N[C@@H](C)C(=O)N[C@@H](CCCN=C(N)N)C(=O)N1CCC[C@H]1C1=NC(C(=O)N[C@@H](CCC(N)=O)C(=O)OC(CC(=O)O)C2C(OC(=O)CC)CCN2C(=O)[C@@H](N)CC(C)C)=CS1; database ids npatlas:NPA033267
- pseudovibriamide B4: SMILES C/C=C(\NC(=O)N[C@@H](CC1=CC=C(O)C=C1)C(=O)O)C(=O)NCC(=O)N[C@@H](CCCN=C(N)N)C(=O)N1CCC[C@H]1C1=NC(C(=O)N[C@@H](CCC(N)=O)C(=O)OC(CC(=O)O)C2C(OC(=O)CC)CCN2C(=O)[C@@H](N)C(C)C)=CS1; database ids npatlas:NPA033258
- pseudovibriamide B1: SMILES C/C=C(\NC(=O)N[C@@H](CC1=CC=C(O)C=C1)C(=O)O)C(=O)N[C@@H](C)C(=O)N[C@@H](CCCN=C(N)N)C(=O)N1CCC[C@H]1C1=NC(C(=O)N[C@@H](CCC(N)=O)C(=O)OC(CC(=O)O)C2C(OC(=O)CC)CCN2C(=O)[C@@H](N)C(C)C)=CS1; database ids npatlas:NPA033265

Assembly line
Modules named Unk have no recorded position, so they may be out of order or listed twice.
Module Unk01 on QUS58939.1 (NRPS type1): adenylation selecting tyrosine [Structure-based inference [PMID 33961724]]
Module Unk02 on QUS58939.1 (NRPS type1): adenylation selecting threonine [Structure-based inference [PMID 33961724]]
Module Unk03 on QUS58939.1 (NRPS type1): adenylation selecting alanine, glycine [Structure-based inference; Mass spectrometry]
Module Unk04 on QUS58938.1 (NRPS type1): adenylation selecting arginine [Structure-based inference [PMID 33961724]]
Module Unk05 on QUS58938.1 (NRPS type1): adenylation selecting proline [Structure-based inference [PMID 33961724]]
Module Unk06 on QUS58938.1 (NRPS type1): adenylation selecting cysteine [Structure-based inference [PMID 33961724]]
Module Unk07 on QUS58937.1 (NRPS type1): adenylation selecting glutamine [Structure-based inference [PMID 33961724]]
Module Unk08 on QUS58936.1 (NRPS type1): adenylation selecting valine, leucine, isoleucine [Structure-based inference [PMID 33961724]]
Module Unk09 on QUS58936.1 (NRPS type1): adenylation selecting proline [Structure-based inference [PMID 33961724]]

References: PMID 33961724, doi:10.1002/anie.202017320

See also: BGC0002123